Pathway figure: Genome-Wide mRNA Expression Analysis of Hepatic Adaptation to High-Fat Diets Reveals Switch from an Inflammatory to Steatotic Transcriptional Program
Paper: Genome-Wide mRNA Expression Analysis of Hepatic Adaptation to High-Fat Diets Reveals Switch from an Inflammatory to Steatotic Transcriptional Program. Marijana Radonjic, et al. PLoS One. 2009;4(8):e6646. PMC2722023, Figure 4
Possible Homo sapiens genes, matched automatically to the figure's text: CLINT1, TMED3, AP2A2, SNAP29, ARFGAP1, RGL2, GGA2, VNN1, CRAT, RASA3, PMVK, EXOC5, MYH14, AACS, RALA, RDH11, CIDEC, GBE1, PRODH, ARF6, SLC7A7, SREBF2, SREBF1, TMEM97, PPARG, BMPR1B, RGS2, ACOX1, ACLY, MASP2, ALDOC, HYOU1, C2, HMGCR, KHK, MLXIPL, G0S2, RET, NME1, PDGFC, IKBKE, RSAD2, CHAC1, IKBKG, ORM1, ANXA13, ALDH1B1, MYD88, LPXN, IRAK4, KIFC3, FKBP5, SORBS2, TNFAIP8, STAP2, TNFRSF19, RBP1, BAG4, ENPP1, ASAH2

Caption: The global molecular associations of the high-fat responsive genes are functionally characterized and divided into networks based on the functions and/or diseases that are most significant to the network objects (Ingenuity Pathway Analysis). Depicted is the result of merging the network 1 (Immune Response, Tissue Development, Skeletal and Muscular System Development and Function), network 2 (Cellular Development, Connective Tissue Development and Function, Lipid Metabolism) and network 4 (Hepatic System Disease, Liver Steatosis, Cancer). The overrepresented “Function and disease” (Fx) categories “immune response” and “hepatic steatosis” are overlaid onto resulting network, showing which genes (nodes) are directly involved in these processes. The interactions between nodes that are directly connected to both processes are highlighted in pink. Color coding of the nodes corresponds to the direction of gene expression changes at day 3 in HFBT vs. chow diet comparison (upregulated genes are shown in red and downregulated in green).
